Reaction: H2O + N-Lignoceroylsphingosine <-> Sphingosine + Lignoceric acid (SABIO-RK)

Homo sapiens: ceramidase (EC 3.5.1.23).
  - N-Lignoceroylsphingosine + H2O => Sphingosine + Lignoceric acid; rate law Michaelis-Menten; recombinant; pH 9, 37 °C; Vmax 1.123e-10 ± 1.45e-11 mol s^-1 g^-1, Vmax/Km(N-Lignoceroylsphingosine) 8.333e-07 l g^-1 s^-1, concentration(Ca2+) 0.001 M, concentration(N-Lignoceroylsphingosine) 2.5e-05 to 0.0005 M, Km(N-Lignoceroylsphingosine) 0.0001432 ± 1.816e-05 M